Caption: Heme synthesis pathway.
Paper: Porphyria Cutanea Tarda Associated With Acute Hemorrhagic Pancreatitis. Manasi Singh, et al. J Investig Med High Impact Case Rep. 2019 Jan-Dec;7:2324709619852769. PMC6547174, F3
Pathway figure: Heme synthesis pathway
